6-hydroxymethyl-dihydropterin pyrophosphate biosynthesis I

Organism: Arabidopsis thaliana
Source: AraCyc PMN 17

Identifier: PWY-6147
Pathway class: 6-Hydroxymethyl-Dihydropterin Diphosphate Biosynthesis
Part of: superpathway of tetrahydrofolate biosynthesis
References: PMID 12221287

Summary:
Supporting evidence for this pathway in Arabidopsis thaliana col: This pathway is on the list of Common Viridiplantae Pathways (CVP) generated for the COMET project, which includes pathways that are thought to be present in all or most Viridiplantae species including algae. All UPP pathways are automatically imported into databases regardless of Pathologic predictions. Summary from MetaCyc: (7,8-dihydropterin-6-yl)methyl pyrophosphate (6-hydroxymethyl-dihydropterin diphosphate) is the pterin precursor for the biosynthesis of several important cofactors, including 5,6,7,8-tetrahydrofolate, methanopterin and sarcinapterin. The compound is always synthesized from GTP, but the enzymes involve may differ among organisms. This pathway, which is found in bacteria, fungi and plants, starts with GTP cyclohydrolase I, an enzyme that converts GTP into 7,8-dihydroneopterin 3'-triphosphate. The triphosphate motif is removed in a process that is still not completely understood, and the resulting D-erythro-7,8-dihydroneopterin is converted to 6-(hydroxymethyl)-7,8-dihydropterin by dihydroneopterin aldolase (FolB). In plants the pterin moiety is formed from GTP in the cytosol.

Reaction steps:
1. GTP + H2O => H+ + formate + 7,8-dihydroneopterin 3'-triphosphate (EC 3.5.4.16; GTP-CYCLOHYDRO-I-RXN)
   enzyme: GTP cyclohydrolase I, encoded by AT3G07270.1
2. 7,8-dihydroneopterin 3'-triphosphate + H2O => H+ + 7,8-dihydroneopterin 3'-phosphate + pyrophosphate (EC 3.6.1.67; H2NEOPTERINP3PYROPHOSPHOHYDRO-RXN)
   enzyme: dihydroneopterin triphosphate pyrophosphohydrolase, encoded by AT1G68760; evidence: PMID 17804481, 12399474. Note: NUDX1 is a member of the nudix (NUcleotide DIphosphates linked to some moiety X) family of hydrolases. Although it was originally thought to act as an NADH pyrophosphatase based on assays performed in the presence of 5 mM Mn2+, subsequent analyses executed in the presence of Mg2+ indicate that in vivo this enzyme is may be bi-functional and active against 8-oxo-(d)GTP and dihydroneopterin triphosphate [PMID 15878881, 17804481, 15611104]. 8-oxo-(d)GTP can be formed spontaneously in the cell by reactive oxygen species. It can then be mis-incorporated into DNA or RNA and cause errors in DNA replication and transcription. Organisms, from bacteria to humans, therefore have enzymes like NUDX1 that can cleave the diphosphate group from these oxidized nucleotides and prevent them from being added to nascent DNA and RNA strands [PMID 17804481]. NUDX1 also has similarity to a bacterial enzyme involved in folate synthase that acts on DHNTP. NUDX1 can catalyze the formation of DHNP from this compound, but kinetic analyses of the enzyme demonstrate that it prefers 8-oxo-(d)GTP and other nucleoside triphosphates to NUDX1 may form a dimer under native conditions [PMID 12399474]. It has a kcat / Km of 1.0 x 10^4 s^-1 M^-1 [PMID 12399474].
3. 7,8-dihydroneopterin 3'-phosphate + H2O => D-erythro-7,8-dihydroneopterin + phosphate (EC 3.6.1; DIHYDRONEOPTERIN-MONO-P-DEPHOS-RXN)
   no enzyme is linked to this step in the database
4. D-erythro-7,8-dihydroneopterin => glycolaldehyde + 6-(hydroxymethyl)-7,8-dihydropterin (EC 4.1.2.25; H2NEOPTERINALDOL-RXN)
   enzyme: dihydroneopterin aldolase, encoded by AT5G62980, AT3G21730
5. 6-(hydroxymethyl)-7,8-dihydropterin + ATP => H+ + (7,8-dihydropterin-6-yl)methyl pyrophosphate + AMP (EC 2.7.6.3; H2PTERIDINEPYROPHOSPHOKIN-RXN)
   enzyme: hydroxymethyldihydropterin pyrophosphokinase/ dihydropteroate synthase, encoded by HPPK/DHPS2 (AT1G69190); inhibited by sulfanilamide; located in cytosol; evidence: PMID 17289662. Note: The cDNA encoding a cytosolic form of the bifunctional hydroxymethyldihydropterin pyrophosphokinase/ dihydropteroate synthase (HPPK/DHPS) has been identified and characterized in Arabidopsis thaliana. The enzyme catalyzes two consecutive steps in the tetrahydrofolate biosynthetic pathway, i.e. the diphosphorylation of dihyropterin (HPPK activity) and the following incorporation of p-aminobenzoate (pABA) to finally form dihydropteroate (DHPS avtivity). The molecular function was confirmed by two lines of evidence, first the functional complementation of a yeast mutant and second by characterizing the recombinant protein expressed in and obtained from E. coli. This enzyme is located at a branchpoint of the tetrahydrofolate biosynthesis, therefore considered to have regulating impact on the pathway. The exclusive expression of the enzyme in the developing inflorescence indicates a function in sustaining the high rate of DNA synthesis during this process to boost folate supplies. In addition, a function related to oxidative stress has been proposed due to the decreased germination rate in the corresponding knock-out mutant seed during development. However, the in vivo function of the enzyme remains elusive as its mitochondrial counterpart (mitHPPK/DHPS - At4g3000) is considered to be sufficient to contribute to the folate biosynthesis. Therefore, the cytHPPK/DHPS is considered a unique feature in Arabidopsis probably created by a relatively recent gene duplication [PMID 17289662].
   enzyme: 2-amino-4-hydroxy-6-hydroxymethyldihydropteridine diphosphokinase, encoded by AT2G19180, AT4G30000

Genes (8): AT3G07270, NUDX1, FOLB2, FOLB3, AT1G69190, AT2G19180, AT4G30000, FOLB1
